Arachidonic acid metabolism in Caenorhabditis elegans
Subsystem of Yilmaz2016 - Genome scale metabolic model - Caenorhabditis elegans (iCEL1273) (BioModels MODEL1604210000), a genome-scale metabolic model of Caenorhabditis elegans. It holds 17 reactions and 24 genes.

reaction | equation | compartment | EC | gene rule | PMID
RC01595: Arachidonate:oxygen 5-oxidoreductase | arachidonic acid + O2 => 5-Hydroperoxy-6-trans-8,11,14-cis-eicosatetraenoate | cytosol | - | TBD | -
RC03058: Arachidonate 5-lipoxygenase | 5-Hydroperoxy-6-trans-8,11,14-cis-eicosatetraenoate => H2O + Leukotriene A4 | cytosol | - | TBD | -
RC03057: (7E,9E,11Z,14Z)-(5S,6S)-5,6-Epoxyicosa-7,9,11,14-tetraenoate hydrolase | H2O + Leukotriene A4 => Leukotriene B4 | cytosol | - | ltah-1.1 [C42C1.11] or ltah-1.2 [ZC416.6] | -
RC03866: leukotriene B4 p450 | H+ + Leukotriene B4 + Nicotinamide adenine dinucleotide phosphate - reduced + O2 => H2O + w-hydroxyl leukotriene B4 + Nicotinamide adenine dinucleotide phosphate | cytosol | - | cyp-29A4 or cyp-32A1 or cyp-32B1 | -
RC07034: Glutathione: 5-HPETE oxidoreductase | 2 Reduced glutathione + 5-Hydroperoxy-6-trans-8,11,14-cis-eicosatetraenoate => Oxidized glutathione + 5-Hydroxyeicosatetraenoate + H2O | cytosol | - | gpx-1 or gpx-2 or gpx-3 or gpx-4 or gpx-5 or gpx-7 or gpx-8 | -
RC07041: Arachidonic acid:oxygen 1-oxidoreductase | arachidonic acid + O2 + Nicotinamide adenine dinucleotide phosphate - reduced + H+ => 20-Hydroxyeicosatetraenoic acid + Nicotinamide adenine dinucleotide phosphate + H2O | cytosol | - | cyp-37A1 or cyp-37B1 | -
RCC0078: Prostaglandin G/H synthase | arachidonic acid + H+ + Nicotinamide adenine dinucleotide phosphate - reduced + 2 O2 => H2O + Nicotinamide adenine dinucleotide phosphate + Prostaglandin H2 | cytosol | - | TBD | -
RC02265: (5Z,13E)-(15S)-9alpha,11alpha-epidioxy-15-hydroxyprosta-5,13- dienoate E-isomerase | Prostaglandin H2 <=> Prostaglandin E2 | cytosol | - | pges-2 or daf-41 [ZC395.10] | -
RC02266: Prostaglandin-H2 D-isomerase (Precursor) | Prostaglandin H2 <=> Prostaglandin D2 | cytosol | - | gst-11 | -
RC07050: aryl hydrocarbon hydroxylase | O2 + arachidonic acid + Nicotinamide adenine dinucleotide phosphate - reduced + H+ => H2O + Nicotinamide adenine dinucleotide phosphate + 11,12-EET | cytosol | - | cyp-35A1 or cyp-35A2 or cyp-35A4 or cyp-35A5 | -
RC07109: 11,12-EET hydrolase | 11,12-EET + H2O <=> 11,12-DHET | cytosol | - | ceeh-2 or ceeh-1 | -
Boundary reactions, cytosol, leaves the system: w-hydroxyl leukotriene B4; 5-Hydroxyeicosatetraenoate; 20-Hydroxyeicosatetraenoic acid; Prostaglandin E2; Prostaglandin D2; 11,12-DHET.

Genes: TBD, ltah-1.1, ltah-1.2, cyp-29A4, cyp-32A1, cyp-32B1, gpx-1, gpx-2, gpx-3, gpx-4, gpx-5, gpx-7, gpx-8, cyp-37A1, cyp-37B1, pges-2, daf-41, gst-11, cyp-35A1, cyp-35A2, cyp-35A4, cyp-35A5, ceeh-2, ceeh-1